factor 430 biosynthesis

Organisms with evidence: Methanobacteria, Methanobacterium ivanovii, Methanococci, Methanomicrobia, Methanosarcina, Methanospirillum, Methanothermobacter thermautotrophicus, Methanothermus
Source: MetaCyc
The source copy stores no step order; order and directions below are inferred from shared metabolites.

Reaction steps:
1. S-adenosyl-L-methionine + uroporphyrinogen-III => H+ + S-adenosyl-L-homocysteine + precorrin-1 (EC 2.1.1.107; UROPORIIIMETHYLTRANSA-RXN)
   enzyme: S-adenosyl-L-methionine:uroporphyrinogen-III C-methyltransferase [Methanobacterium ivanovii], encoded by corA (P29564)
   enzyme: uroporphyrinogen-III (C2)-methyltransferase [Salmonella enterica], encoded by cysG (STM3477)
   enzyme: S-adenosyl-L-methionine:uroporphyrinogen-III C-methyltransferase [Escherichia coli], encoded by cysG (b3368); located in cytosol
   enzyme: uroporphyrinogen-III C-methyltransferase [Saccharomyces cerevisiae], encoded by MET1 (YKR069W)
   enzyme: uroporphyrin-III (C2)-methyltransferase [Pseudomonas denitrificans], encoded by cobA (P21631); inhibited by uroporphyrinogen-III (allosteric)
2. S-adenosyl-L-methionine + precorrin-1 => S-adenosyl-L-homocysteine + precorrin-2 (EC 2.1.1.107; RXN-8675)
   enzyme: uroporphyrinogen-III (C7)-methyltransferase [Salmonella enterica], encoded by cysG (STM3477)
   enzyme: uroporphyrin-III (C7)-methyltransferase [Pseudomonas denitrificans], encoded by cobA (P21631); inhibited by S-adenosyl-L-homocysteine (allosteric)
   enzyme: S-adenosyl-L-methionine:precorrin-1 C-methyltransferase [Methanobacterium ivanovii], encoded by corA (P29564)
   enzyme: precorrin-1 C-methyltransferase [Saccharomyces cerevisiae], encoded by MET1 (YKR069W)
   enzyme: S-adenosyl-L-methionine:precorrin-1 C-methyltransferase [Escherichia coli], encoded by cysG (b3368); located in cytosol
3. precorrin-2 + NAD+ => 2 H+ + sirohydrochlorin + NADH (EC 1.3.1.76; DIMETHUROPORDEHYDROG-RXN)
   enzyme: precorrin-2 dehydrogenase [Escherichia coli], encoded by cysG (b3368); located in cytosol
   enzyme: precorrin-2 dehydrogenase [Bacillus megaterium], encoded by sirC (P61818)
   enzyme: precorrin-2 dehydrogenase [Salmonella enterica], encoded by cysG (STM3477)
   enzyme: precorrin-2 dehydrogenase [Saccharomyces cerevisiae], encoded by MET8 (YBR213W)
4. sirohydrochlorin + Ni2+ => Ni-sirohydrochlorin + 2 H+ (EC 4.99.1.11; RXN-8059)
   enzyme: sirohydrochlorin nickelchelatase [Methanosarcina acetivorans C2A], encoded by cfbA (MA_3631)
5. Ni-sirohydrochlorin + 2 L-glutamine + 2 ATP + 2 H2O => Ni-sirohydrochlorin a,c-diamide + 2 L-glutamate + 2 ADP + 2 phosphate + 2 H+ (EC 6.3.5.12; RXN-8060)
   enzyme: Ni-sirohydrochlorin a,c-diamide synthase [Methanosarcina acetivorans C2A], encoded by cfbB (MA_3626)
6. ATP + Ni-sirohydrochlorin a,c-diamide + 3 reduced unknown electron carrier + H2O => ADP + phosphate + 15,173-seco-F430-173-acid + 3 oxidized unknown electron carrier (EC 6.3.3.7; RXN-8061)
   enzyme: Ni-sirohydrochlorin a,c-diamide reductive cyclase [Methanosarcina acetivorans C2A], encoded by cfbD (MA_3628) + cfbC (MA_3627)
7. ATP + 15,173-seco-F430-173-acid => ADP + phosphate + oxidized coenzyme F430 (EC 6.4.1.9; RXN-8063)
   enzyme: coenzyme F430 synthetase [Methanosarcina acetivorans C2A], encoded by cfbE (MA_3630)

Genes (11): corA, cysG, MET1, cobA, sirC, MET8, cfbA, cfbB, cfbD, cfbC, cfbE

Identifier: PWY-5196
Synonyms: F430 biosynthesis
Pathway class: Enzyme Cofactor Biosynthesis; Porphyrin Compound Biosynthesis
Expected taxonomic range: Methanomicrobia; Methanococci; Methanobacteria
References: PMID 7212929, 7428919, 6954513, 3691535, 3356701, 7842854

Summary:
Coenzyme F430 is a nickel containing tetrapyrrole cofactor, which is present in all methanogenic bacteria. It was initially observed in 1977 by Jean LeGall in extracts of Methanothermobacter thermautotrophicus. The name factor 430 (F430) was coined by Gunsalus and Wolfe who reported the absorbance maximumat 430 nm [Gunsalus78a]. The compound belongs to the corphins, a class of compounds that combine structural elements of both corrins and porphyrins [Eschenmoser86].

In 1982 Ellefson et al showed that oxidized coenzyme F430 is a cofactor of the enzyme methyl-coenzyme M reductase (see methyl-coenzyme M reductase I and methyl-coenzyme M reductase II) [PMID 6954513]. This enzyme catalyzes the final step of methane production in all methanogenic bacteria: the reduction of the methyl group in methyl-CoM to methane.

F430 exists in two distinct intracellular pools: either bound to methyl-CoM reductase or free of protein in the cytosol. Early literature on F430 was confusing due to reports of heterogeneity in F430 samples that depended on the isolation and purification procedures used in different laboratories. Later work showed that F430 exists primarily in two isomeric forms. These forms differ in the relative stereochemical disposition of acid side chains at positions 12 and 13 [PMID 3356701].

The biosynthetic route leading to the formation of oxidized coenzyme F430 has not been elucidated completely. It has been shown that it is produced from uroporphyrinogen-III ( which in methanogens is synthesized from L-glutamate), through the intermediate precorrin-2 [PMID 7212929, 7428919, 7842854]. A plausible scheme for the biosynthesis of oxidized coenzyme F430 from precorrin-2 has been proposed [PMID 3691535] and is illustrated here. However, all of these reactions are considered hypothetical at the moment.
